THAP7 (THAP domain containing 7)
Signalling relations curated in SPIKE. Organism: Homo sapiens.

- Interacts with: CCDC85B (Y2H) [PMID 16189514]; EHMT2 (IP) [PMID 16189514]; MDFI (IP) [PMID 16189514, 16713569]; KRTAP4-12 (IP) [PMID 16189514, 16713569]; LURAP1 (Y2H) [PMID 17145710]; SET (IP) [PMID 16189514]; TRAF2 (IP) [PMID 16189514, 16713569]